JADE3: pathway-derived functional interactions
Reactome functional interaction network. Organism: Homo sapiens.

JADE3 is acted on by [expression control] E2F1.